15-hydroxy-(5Z,8Z,11Z,13E)-eicosatetraenoate (cpd41085) in ModelSEED biochemistry

formula C20H31O3, charge -1; SMILES CCCCCC(O)/C=C/C=C\C/C=C\C/C=C\CCCC(=O)[O-]; InChIKey JSFATNQSLKRBCI-USWFWKISSA-M

Synonyms: (+/-)15-HETE; (5Z,8Z,11Z,13E)-15-HETE; (5Z,8Z,11Z,13E)-15-hydroxyeicosatetraenoate; (5Z,8Z,11Z,13E)-15-hydroxyicosa-5,8,11,13-tetraenoate; (5Z,8Z,11Z,13E)-15-hydroxyicosatetraenoate; 15-HETE; 15-HETE(1-)

MetaCyc 15-HETE; ChEBI 78832

Formed in:
- H2O + 1-octadecanoyl-2-(15-hydroxy-(5Z,8Z,11Z,13E)-eicosatetraenoyl)-sn-glycero-3-phosphoethanolamine => H+ + 1-acyl-sn-glycero-3-phosphoethanolamine (n-C18:0) + 15-hydroxy-(5Z,8Z,11Z,13E)-eicosatetraenoate (rxn55425)
Consumed in:
- ATP + CoA + 15-hydroxy-(5Z,8Z,11Z,13E)-eicosatetraenoate <=> PPi + AMP + 15-hydroxy-(5Z,8Z,11Z,13E)-eicosatetraenoyl-CoA (rxn53261)